Cytochrome c oxidase subunit 1 (gene COXI, UniProt A5YMW7, BMDBP00061)

Organism: Bos taurus
Type: enzyme
General function: Energy production and conversion
Specific function: Cytochrome c oxidase is the component of the respiratory chain that catalyzes the reduction of oxygen to water. Subunits 1-3 form the functional core of the enzyme complex. CO I is the catalytic subunit of the enzyme. Electrons originating in cytochrome c are transferred via the copper A center of subunit 2 and heme A of subunit 1 to the bimetallic center formed by heme A3 and copper B.

Associated metabolites:
Copper; Iron; Heme

Pathways:
Energy metabolism; Oxidative phosphorylation